# DIO
Type: protein family
Organism: Homo sapiens
Identifier: SIGNOR-PF83
Members: DIO1, DIO3, DIO2

Targets:
1. DIO (protein family) up-regulates the quantity of 3,3',5'-triiodothyronine (small molecule) by chemical modification. PMID 20978344, PMID 34674502
2. DIO (protein family) up-regulates the quantity of iodide (small molecule) by chemical modification. PMID 34674502
3. DIO (protein family) down-regulates the quantity of L-thyroxine (small molecule) by chemical modification. PMID 34674502
4. DIO (protein family) up-regulates the quantity of 3,3',5'-triiodo-L-thyronine (small molecule) by small molecule catalysis. PMID 20978344
5. DIO (protein family) up-regulates the quantity of 3,3'-diiodothyronine (small molecule) by small molecule catalysis. PMID 12746313
6. DIO (protein family) increases the expression of MYOD1 by transcriptional regulation (indirect). PMID 20978344